2-oxopropyl-CoM reductase (carboxylating)
Rhea reaction RHEA:16977

Enzyme classification: EC 1.8.1.5, 2-oxopropyl-CoM reductase (carboxylating)
Equation: coenzyme M + acetoacetate + NADP(+) = 2-oxopropyl-coenzyme M + CO2 + NADPH
Left side:
- coenzyme M [coenzyme M(1−)]: CHEBI:58319; formula C2H5O3S2, charge -1; SMILES O=S(=O)([O-])CCS
- acetoacetate: CHEBI:13705; formula C4H5O3, charge -1; SMILES CC(=O)CC(=O)[O-]
- NADP(+) [NADP(3−)]: CHEBI:58349; formula C21H25N7O17P3, charge -3; SMILES NC(=O)c1ccc[n+]([C@@H]2O[C@H](COP(=O)([O-])OP(=O)([O-])OC[C@H]3O[C@@H](n4cnc5c(N)ncnc54)[C@H](OP(=O)([O-])[O-])[C@@H]3O)[C@@H](O)[C@H]2O)c1
Right side:
- 2-oxopropyl-coenzyme M [2-oxopropyl-CoM(1−)]: CHEBI:57552; formula C5H9O4S2, charge -1; SMILES CC(=O)CSCCS(=O)(=O)[O-]
- CO2 [carbon dioxide]: CHEBI:16526; formula CO2, charge 0; SMILES O=C=O
- NADPH [NADPH(4−)]: CHEBI:57783; formula C21H26N7O17P3, charge -4; SMILES NC(=O)C1=CN([C@@H]2O[C@H](COP(=O)([O-])OP(=O)([O-])OC[C@H]3O[C@@H](n4cnc5c(N)ncnc54)[C@H](OP(=O)([O-])[O-])[C@@H]3O)[C@@H](O)[C@H]2O)C=CC1
Reaction SMILES (left to right): O=S(=O)([O-])CCS.CC(=O)CC(=O)[O-].NC(=O)C1=CC=C[N+]([C@@H]2O[C@H](COP(=O)([O-])OP(=O)([O-])OC[C@H]3O[C@@H](N4C=NC5=C4N=CN=C5N)[C@H](OP(=O)([O-])[O-])[C@@H]3O)[C@@H](O)[C@H]2O)=C1>>CC(=O)CSCCS(=O)(=O)[O-].O=C=O.NC(=O)C1=CN([C@@H]2O[C@H](COP(=O)([O-])OP(=O)([O-])OC[C@H]3O[C@@H](N4C=NC5=C4N=CN=C5N)[C@H](OP(=O)([O-])[O-])[C@@H]3O)[C@@H](O)[C@H]2O)C=CC1
Status: approved, chemically balanced.
Gene Ontology function: GO:0050628 2-oxopropyl-CoM reductase (carboxylating) activity
Cross-references: MetaCyc 1.8.1.5-RXN; KEGG R05713

Enzymes curated in Swiss-Prot (1 proteins, 1 organisms):
- Xanthobacter versatilis: xecC, 2-oxopropyl-CoM reductase, carboxylating (Q56839; physiological direction right-to-left; experimental; PMID:10411892)

Literature: PMID:10411892, PMID:12390015, PMID:10684609
